glycylglycyl-L-proline (cpd38996) in ModelSEED biochemistry

formula C9H15N3O4, charge 0; SMILES [NH3+]CC(=O)NCC(=O)N1CCC[C@H]1C(=O)[O-]; InChIKey BUEFQXUHTUZXHR-LURJTMIESA-N

Synonyms: G-G-P zwitterion; GGP zwitterion; Gly-Gly-L-Pro zwitterion; glycylglycyl-L-proline zwitterion; glycylglycylproline zwitterion

ChEBI 155851

Formed in:
- H+ [outside] + glycylglycyl-L-proline [outside] <=> H+ [inside] + glycylglycyl-L-proline [inside] (rxn55685)